Equation: norspermine + S-adenosyl 3-(methylsulfanyl)propylamine = caldopentamine + S-methyl-5'-thioadenosine + 2 H(+)
Left side:
- norspermine [3,3,3-tetraminium(4+)]: CHEBI:58704; formula C9H28N4, charge 4; SMILES [NH3+]CCC[NH2+]CCC[NH2+]CCC[NH3+]
- S-adenosyl 3-(methylsulfanyl)propylamine [S-adenosylmethioninaminium]: CHEBI:57443; formula C14H24N6O3S, charge 2; SMILES C[S+](CCC[NH3+])C[C@H]1O[C@@H](n2cnc3c(N)ncnc32)[C@H](O)[C@@H]1O
Right side:
- caldopentamine [caldopentamine(4+)]: CHEBI:82769; formula C12H35N5, charge 4; SMILES NCCC[NH2+]CCC[NH2+]CCC[NH2+]CCC[NH3+]
- S-methyl-5'-thioadenosine [5'-S-methyl-5'-thioadenosine]: CHEBI:17509; formula C11H15N5O3S, charge 0; SMILES CSC[C@H]1O[C@@H](n2cnc3c(N)ncnc32)[C@H](O)[C@@H]1O
- 2 x H(+) [hydron]: CHEBI:15378; formula H, charge 1; SMILES [H+]
Reaction SMILES (left to right): [NH3+]CCC[NH2+]CCC[NH2+]CCC[NH3+].C[S+](CCC[NH3+])C[C@H]1O[C@@H](N2C=NC3=C2N=CN=C3N)[C@H](O)[C@@H]1O>>NCCC[NH2+]CCC[NH2+]CCC[NH2+]CCC[NH3+].CSC[C@H]1O[C@@H](N2C=NC3=C2N=CN=C3N)[C@H](O)[C@@H]1O.[H+].[H+]
Status: approved, chemically balanced.

Enzymes curated in Swiss-Prot (1 proteins, 1 organisms):
- Hyperthermus butylicus (strain DSM 5456 / JCM 9403 / PLM1-5): speE1 (A2BIX4; experimental; PMID:19822146)

Literature: PMID:19822146

Enzyme classification: EC 2.5.1.127, caldopentamine synthase
Cross-references: MetaCyc RXN-15699
Rhea entry RHEA:42868.
